MNXR184814: abscesic acid 9'-hydroxylase

Reaction: 9'-hydroxyabscisic acid (MNXM39479) + Flavin (MNXM729101) + H2O (WATER) = 2-cis-(+)-abscisate (MNXM725931) + Reduced flavin (MNXM728242) + O2 (MNXM735438)
Not balanced or not checked.
Compounds:
- 9'-hydroxyabscisic acid (MNXM39479; chebi:85162), C15H20O5, charge 0, SMILES CC1=CC(=O)C[C@@](C)(CO)[C@@]1(O)/C=C/C(C)=C\C(=O)O
- Flavin (MNXM729101; seedM:cpd11630), C12H9N4O2*, charge 0, SMILES [*]N1C2=CC(C)=C(C)C=C2N=C2C(=O)NC(=O)N=C21
- H2O (WATER; mnx:WATER), H2O, charge 0, SMILES [H]O[H]
- 2-cis-(+)-abscisate (MNXM725931; chebi:37569), C15H19O4, charge -1, SMILES CC1=CC(=O)CC(C)(C)[C@@]1(O)/C=C/C(C)=C\C(=O)[O-]
- Reduced flavin (MNXM728242; seedM:cpd21035), C12H11N4O2*, charge 0, SMILES [*]N1C2=CC(C)=C(C)C=C2NC2C(=O)NC(=O)N=C21
- O2 (MNXM735438; chebi:15379), O2, charge 0, SMILES O=O

The same reaction in each source database:
- ModelSEED rxn42834 (abscesic acid 9'-hydroxylase): O2 + (-)-ABA + Reduced flavin = H2O + H+ + Flavin + 9'-HOABA
